Organism: Homo sapiens

Regulation collected from pathway and interaction resources:
- KLF2 (Krueppel-like factor 2) induces transcription of [this gene product] [TransmiR; PMID 25248747, 26644403]
- RELA (Transcription factor p65) activates (majority of sources) or inhibits [this gene product] [TransmiR; PMID 25200074, 25757558]
- AGO2 (Protein argonaute-2) regulates transcription of [this gene product] [TransmiR; PMID 22849433]
- CTNNB1 (Catenin beta-1) induces transcription of [this gene product] [TransmiR; PMID 27285761]
- DNMT1 (DNA (cytosine-5)-methyltransferase 1) represses transcription of [this gene product] [TransmiR; PMID 26258416]
- EP300 (Histone acetyltransferase p300) induces transcription of [this gene product] [TransmiR; PMID 26644403]
- HNF4A (Hepatocyte nuclear factor 4-alpha) induces transcription of [this gene product] [TransmiR; PMID 25435958]
- ITGB3 (Integrin beta-3) represses transcription of [this gene product] [TransmiR; PMID 23159943]
- KLF4 (Krueppel-like factor 4) induces transcription of [this gene product] [TransmiR; PMID 26644403]
- LEF1 (Lymphoid enhancer-binding factor 1) induces transcription of [this gene product] [TransmiR; PMID 27285761]
- LIN28A (Protein lin-28 homolog A) represses transcription of [this gene product] [TransmiR; PMID 23079661]
- MYC (Myc proto-oncogene protein) regulates transcription of [this gene product] [TransmiR; PMID 23079661]
- MYOD1 (Myoblast determination protein 1) induces transcription of [this gene product] [TransmiR; PMID 25435958]
- NFKB1 (Nuclear factor NF-kappa-B p105 subunit) induces transcription of [this gene product] [TransmiR; PMID 26935950]
- STAT3 (Signal transducer and activator of transcription 3) represses transcription of [this gene product] [TransmiR; PMID 26258416]
- TP53 (Cellular tumor antigen p53) represses transcription of [this gene product] [TransmiR; PMID 25757558]

Target: hsa-miR-150-3p
Identifier: MIMAT0004610